Oligomycins
Rattus norvegicus, Comparative Toxicogenomics Database, MeSH D009840

Oligomycins results in increased phosphorylation of protein:
- Tbc1d4 (PMID 18063688)

Interactions in context:
- Oligomycins results in decreased activity of [ATP12A protein binds to ATP1B1 protein] (PMID 16046397)
- Colchicine inhibits the reaction [Oligomycins results in increased phosphorylation of TBC1D4 protein] (PMID 18063688)
- Oligomycins promotes the reaction [Alitretinoin results in increased phosphorylation of TBC1D4 protein] (PMID 18063688)

Effects on cell and tissue processes:
- Oligomycins results in decreased aerobic respiration, in Mesenteric Arteries, Muscle, Smooth, Vascular, Myocytes, Smooth Muscle, Cells, Cultured, Mitochondria, Muscle (PMID 24658017)
- Oligomycins results in decreased aerobic respiration, in Dopaminergic Neurons, Cell Line (PMID 26141520)
- Oligomycins inhibits the reaction [Methylmalonic Acid results in increased cell death], in PC12 Cells (PMID 16740260)
- Oligomycins inhibits the reaction [cirazoline results in increased positive regulation of cytosolic calcium ion concentration], in Tail, Arteries (PMID 11964372)
- bisphenol A promotes the reaction [Oligomycins results in increased positive regulation of glycolytic process], in Myoblasts, Skeletal, Cell Line (PMID 36328215)
- KCNJ8 protein mutant form promotes the reaction [[Oligomycins co-treated with Deoxyglucose] results in increased positive regulation of inward rectifier potassium channel activity], in COS Cells (PMID 28842488)
- KCNJ8 protein mutant form promotes the reaction [[[Oligomycins co-treated with Deoxyglucose] results in increased positive regulation of inward rectifier potassium channel activity] which results in increased export of Rubidium], in COS Cells (PMID 28842488)
- [Oligomycins co-treated with Deoxyglucose] results in increased positive regulation of inward rectifier potassium channel activity, in COS Cells (PMID 28842488)
- [[Oligomycins co-treated with Deoxyglucose] results in increased positive regulation of inward rectifier potassium channel activity] which results in increased export of Rubidium, in COS Cells (PMID 28842488)
- Oligomycins results in decreased proton-transporting ATPase activity, rotational mechanism, in Brain, Mitochondria (PMID 10882397)
- Oligomycins inhibits the reaction [Sodium Selenite results in increased reactive oxygen species metabolic process], in Liver (PMID 24140496)
